Biosynthesis of secondary metabolites (KEGG pathway; reactions matched in BKMS-react) (part 2 of 17)

-  (EC 3.6.1); nucleoside-triphosphate phosphatase (EC 3.6.1.15) [Homo sapiens SMPDL3A, DDX20, ENTPD4, ENTPD7, NTPCR; Mus musculus Smpdl3a, Ddx20, Entpd4, Entpd7, Ntpcr; Bacillus subtilis subsp. subtilis str. 168 ygaC]; adenosinetriphosphatase (EC 3.6.1.3); apyrase (EC 3.6.1.5) [Homo sapiens ENTPD1, ENTPD2, ENTPD3, ENTPD8; Mus musculus Entpd1, Entpd2, Entpd3, Entpd8; Saccharomyces cerevisiae S288C YND1; Arabidopsis thaliana APY1, APY2, APY3, APY4, APY5, APY6, APY7]; ATP diphosphatase (EC 3.6.1.8) [Escherichia coli K-12 mazG]; adenylylsulfatase (EC 3.6.2.1) [Homo sapiens FHIT; Mus musculus Fhit; Arabidopsis thaliana FHIT, HINT1, HINT3, HINT4]; non-chaperonin molecular chaperone ATPase (EC 3.6.4.10) [Homo sapiens AFG2A, AFG2B, HSPA5, CLPX, HSP90AA1, HSPA8, HSPA9, LONP1; Mus musculus Afg2a, Afg2b, Hspa5, Clpx, Hsp90aa1, Hspa8, Hspa9, Lonp1; Saccharomyces cerevisiae S288C AFG2, KAR2, SSC1, SSQ1, SSB1, SSB2]; DNA helicase (EC 3.6.4.12) [Homo sapiens DHX36, ERCC6L, G3BP1, MCM2, MCM3, MCM4, MCM5, MCM6, MCM7, NAV2, RUVBL1, RUVBL2; Mus musculus Ercc6l, G3bp1, Mcm2, Mcm3, Mcm4, Mcm5, Mcm6, Mcm7, Nav2, Ruvbl1, Ruvbl2; Saccharomyces cerevisiae S288C YKU70, YKU80, MCM2, MCM3, MCM4, MCM5, MCM6, MCM7, RVB1, RVB2, STH1; Arabidopsis thaliana At2g47680, CHR12, CHR23, HVT1, KU70, KU80, MCM2, MCM3, MCM4, MCM5, MCM6, MCM7]; RNA helicase (EC 3.6.4.13) [Homo sapiens AQR, DDX19A, DDX19B, DDX10, DDX17, DDX18, DDX1, DDX20, DDX21, DDX23, DDX24, DDX25; Mus musculus Aqr, Ddx19a, Ddx10, Ddx17, Ddx18, Ddx1, Ddx20, Ddx21, Ddx24, Ddx25, Ddx27, Ddx28; Saccharomyces cerevisiae S288C SLH1, BRR2, DBP10, DBP1, DBP2, DBP3, HCA4, DBP5, DBP6, DBP7, DBP8, DBP9; Escherichia coli K-12 dbpA, deaD, hrpA, hrpB, rhlB, rhlE, srmB; Arabidopsis thaliana At2g47680, At3g62310, At1g27900, At3g26560, MEE29, At4g16680, At4g18465, At4g01020, At5g10370, FAS4, At2g35920, At1g48650; Bacillus subtilis subsp. subtilis str. 168 cshA, cshB, dbpA, yfmL]; vesicle-fusing ATPase (EC 3.6.4.6) [Homo sapiens NSF, VCP, VPS4A, VPS4B; Mus musculus Nsf, Vcp, Vps4a, Vps4b; Saccharomyces cerevisiae S288C CDC48; Arabidopsis thaliana NSF, SKD1]; peroxisome-assembly ATPase (EC 3.6.4.7); kinesin K16 (EC 3.6.4.B1); chaperonin ATPase (protein-folding, protecting from aggregation, protein stabilizing) (EC 3.6.4.B10); chromosome segregation protein SegA (EC 3.6.4.B11); presynaptic-filament-stabilizing ATPase (EC 3.6.4.B4); archaeal flagellar ATPase (EC 3.6.4.B6); RadA recombinase (EC 3.6.4.B7); clamp-loader complex (EC 3.6.4.B8); Rad54 translocase (EC 3.6.4.B9); microtubule-severing ATPase (EC 5.6.1.1) [Homo sapiens KATNAL1, KATNAL2, KATNA1, SPAST; Mus musculus Katnal1, Katnal2, Katna1, Spast; Saccharomyces cerevisiae S288C SAP1, YTA6; Arabidopsis thaliana AAA1]; chaperonin ATPase (EC 5.6.1.7) [Homo sapiens HSPD1; Mus musculus Hspd1; Escherichia coli K-12 groEL; Bacillus subtilis subsp. subtilis str. 168 groEL]; myosin ATPase (EC 5.6.1.8); magnesium chelatase (EC 6.6.1.1) [Arabidopsis thaliana CHLD, CHLH, CHLI1, CHLI2]; P-type H+-exporting transporter (EC 7.1.2.1) [Saccharomyces cerevisiae S288C PMA1, PMA2; Arabidopsis thaliana AHA10, AHA11, AHA1, AHA2, AHA3, AHA4, AHA5, AHA6, AHA7, AHA8, AHA9]; H+-transporting two-sector ATPase (EC 7.1.2.2) [Homo sapiens ATP5F1B, ATP6V1A; Mus musculus Atp5f1b, Atp6v1a; Saccharomyces cerevisiae S288C ATP2, VMA1; Escherichia coli K-12 atpA, atpD, fliI; Arabidopsis thaliana atpA, At5g08670, At5g08690, At5g08680, atpB, VHA-A, YMF19; Bacillus subtilis subsp. subtilis str. 168 atpA, atpD, fliI]; Na+-transporting two-sector ATPase (EC 7.2.2.1); P-type phospholipid transporter (EC 7.6.2.1) [Homo sapiens ABCA1, ABCA3, ABCA4, ABCA7, ABCA12, ATP10A, ATP10B, ATP10D, ATP11A, ATP11B, ATP11C, ATP8A1; Mus musculus Abca1, Abca3, Abca4, Abca12, Atp10a, Atp10b, Atp10d, Atp11a, Atp11b, Atp11c, Atp8a1, Atp8a2; Saccharomyces cerevisiae S288C DRS2, DNF2, DNF1, NEO1, DNF3; Arabidopsis thaliana ALA10, ALA11, ALA12, ALA1, ALA2, ALA3, ALA4, ALA5, ALA6, ALA7, ALA8, ALA9]; ABC-type xenobiotic transporter (EC 7.6.2.2) [Homo sapiens ABCA3, ABCB5, ABCG2, ABCB1, ABCC1, ABCC2, ABCC3, ABCC4, ABCC5, ABCC10, ABCC11, RALBP1; Mus musculus Abca3, Abcb5, Abcg2, Abcb1a, Abcb1b, Abcc1, Abcc2, Abcc3, Abcc4, Abcc5, Abcc10, Ralbp1; Escherichia coli K-12 mdlA, mdlB; Arabidopsis thaliana ABCC10, ABCC11, ABCC12, ABCC13, ABCC14, ABCC15, ABCC1, ABCC2, ABCC3, ABCC4, ABCC5, ABCC6]; tRNAMet cytidine acetyltransferase (EC 2.3.1.193) [Escherichia coli K-12 tmcA]; hexokinase (EC 2.7.1.1) [Homo sapiens HKDC1, HK1, HK2, HK3, GCK; Mus musculus Hkdc1, Hk1, Hk2, Hk3, Gck; Saccharomyces cerevisiae S288C HXK1, HXK2; Arabidopsis thaliana HXK1, HXK2, HXK3, At3g20040, At1g47840, At4g37840]; glucokinase (EC 2.7.1.2) [Saccharomyces cerevisiae S288C EMI2, GLK1; Escherichia coli K-12 glk; Bacillus subtilis subsp. subtilis str. 168 glcK]; mitogen-activated protein kinase (EC 2.7.11.24) [Homo sapiens MAPK1, MAPK3, MAPK4, MAPK6, MAPK7, MAPK8, MAPK9, MAPK10, MAPK11, MAPK12, MAPK13, MAPK14; Mus musculus Mapk1, Mapk3, Mapk4, Mapk6, Mapk7, Mapk8, Mapk9, Mapk10, Mapk11, Mapk12, Mapk13, Mapk14; Saccharomyces cerevisiae S288C FUS3, HOG1, KSS1, SLT2, SMK1; Arabidopsis thaliana MEKK2, MPK10, MPK11, MPK12, MPK13, MPK14, MPK15, MPK16, MPK17, MPK18, MPK19, MPK1]; alkaline phosphatase (EC 3.1.3.1) [Homo sapiens ALPP, ALPI, ALPG, ALPL; Mus musculus Iap, Alpg, Alpl; Saccharomyces cerevisiae S288C PHO8; Escherichia coli K-12 phoA; Bacillus subtilis subsp. subtilis str. 168 phoB, phoA, phoD]; acid phosphatase (EC 3.1.3.2) [Homo sapiens ACP7, ACP5, ACP1, ACP2, ACP3; Mus musculus Acp7, Acp5, Acp1, Acp2, Acp3; Saccharomyces cerevisiae S288C PHO3, PHO5, PHO11, PHO12, DIA3, LTP1; Escherichia coli K-12 aphA; Arabidopsis thaliana PAP10, PAP11, PAP12, PAP13, PAP15, PAP17, PAP18, PAP19, PAP20, PAP21, PAP22, PAP23]; N-acylneuraminate-9-phosphatase (EC 3.1.3.29) [Homo sapiens NANP; Mus musculus Nanp]; 5'-nucleotidase (EC 3.1.3.5) [Homo sapiens NT5C1A, NT5C1B, NT5C3A, NT5C3B, NT5C2, NT5E, ACP3; Mus musculus Nt5c1a, Nt5c1b, Nt5c3a, Nt5c3b, Nt5c2, Nt5e, Acp3; Saccharomyces cerevisiae S288C SMN1; Escherichia coli K-12 nagD, surE, ushA, yjjG, yrfG; Bacillus subtilis subsp. subtilis str. 168 yfkN, suhB, yutF]; Endopeptidase La (EC 3.4.21.53) [Homo sapiens LONP1, LONP2; Mus musculus Lonp1, Lonp2; Saccharomyces cerevisiae S288C PIM1; Escherichia coli K-12 lon; Arabidopsis thaliana LON1, LON3, LON4, LON2; Bacillus subtilis subsp. subtilis str. 168 lon1, lon2, prkA]: ATP + H2O = ADP + phosphate
   note: natural substrates
   ids: KEGG R00086; MetaCyc 3.6.3.6-RXN,ATPASE-RXN,ATPSYN-RXN; SABIO-RK 75; BRENDA BR22769
- phosphoribosyl-ATP diphosphatase (EC 3.6.1.31) [Saccharomyces cerevisiae S288C HIS4; Escherichia coli K-12 hisI; Arabidopsis thaliana HISN2; Bacillus subtilis subsp. subtilis str. 168 hisI]: 1-(5-phospho-beta-D-ribosyl)-ATP + H2O = 1-(5-phospho-beta-D-ribosyl)-AMP + diphosphate
   note: natural substrates
   ids: KEGG R04035; MetaCyc HISTPRATPHYD-RXN; BRENDA BR22771
- feruloyl-CoA hydratase/lyase (EC 4.1.2.61); trans-feruloyl-CoA hydratase (EC 4.2.1.101): 4-hydroxy-3-methoxyphenyl-beta-hydroxypropanoyl-CoA = feruloyl-CoA + H2O
   note: the first step of two-step reaction (see R12566, R05772+R05773); natural substrates
   ids: KEGG R05772; MetaCyc 4.2.1.101-RXN; BRENDA BR22824
- porphobilinogen synthase (EC 4.2.1.24) [Homo sapiens ALAD; Mus musculus Alad; Saccharomyces cerevisiae S288C HEM2; Escherichia coli K-12 hemB; Arabidopsis thaliana HEMB1, HEMB2; Bacillus subtilis subsp. subtilis str. 168 hemB]: 2 5-aminolevulinate = porphobilinogen + 2 H2O
   note: natural substrates
   ids: KEGG R00036; MetaCyc PORPHOBILSYNTH-RXN; SABIO-RK 627; BRENDA BR22826
- myrcene synthase (EC 4.2.3.15) [Arabidopsis thaliana TPS24, TPS10]; (R)-limonene synthase (EC 4.2.3.20): geranyl diphosphate = myrcene + diphosphate
   note: myrcene synthase; natural substrates
   ids: KEGG R02009; MetaCyc RXN-5110; BRENDA BR22830
- 7-epi-sesquithujene synthase (EC 4.2.3.101); sesquithujene synthase (EC 4.2.3.102); 2-methylisoborneol synthase (EC 4.2.3.118); myrcene synthase (EC 4.2.3.15) [Arabidopsis thaliana TPS24, TPS10]; (4S)-limonene synthase (EC 4.2.3.16); no enzyme assigned: geranyl diphosphate = (S)-limonene + diphosphate
   note: (-)-(4S)-limonene synthase; natural substrates
   ids: KEGG R02013; MetaCyc 4.2.3.16-RXN; SABIO-RK 15979,2050; BRENDA BR22831,BS398891
- tryptophanase (EC 4.1.99.1) [Escherichia coli K-12 tnaA]; tyrosine phenol-lyase (EC 4.1.99.2); cystathionine beta-synthase (EC 4.2.1.22) [Homo sapiens CBS; Mus musculus Cbs; Saccharomyces cerevisiae S288C CYS4]; threonine synthase (EC 4.2.3.1) [Saccharomyces cerevisiae S288C THR4; Escherichia coli K-12 thrC; Arabidopsis thaliana TS1, TS2; Bacillus subtilis subsp. subtilis str. 168 thrC]; Diaminopropionate ammonia-lyase (EC 4.3.1.15) [Escherichia coli K-12 ygeX]; L-serine ammonia-lyase (EC 4.3.1.17) [Homo sapiens SDS, SDSL, SRR; Mus musculus Sds, Sdsl, Srr; Saccharomyces cerevisiae S288C CHA1, SDL1, YIL168W; Escherichia coli K-12 sdaA, sdaB, tdcB, tdcG; Arabidopsis thaliana SR; Bacillus subtilis subsp. subtilis str. 168 sdaAA, sdaAB]; D-Serine ammonia-lyase (EC 4.3.1.18) [Homo sapiens SRR; Mus musculus Srr; Saccharomyces cerevisiae S288C DSD1; Escherichia coli K-12 dsdA; Arabidopsis thaliana SR; Bacillus subtilis subsp. subtilis str. 168 dsdA]; threonine ammonia-lyase (EC 4.3.1.19) [Homo sapiens SDS, SDSL; Mus musculus Sds, Sdsl; Saccharomyces cerevisiae S288C CHA1, ILV1; Escherichia coli K-12 ilvA, tdcB; Arabidopsis thaliana OMR1; Bacillus subtilis subsp. subtilis str. 168 ilvA]: L-serine = pyruvate + NH3
   note: natural substrates
   ids: KEGG R00220,R00223; MetaCyc 4.3.1.17-RXN; SABIO-RK 745; BRENDA BR22832
- threonine synthase (EC 4.2.3.1) [Saccharomyces cerevisiae S288C THR4; Escherichia coli K-12 thrC; Arabidopsis thaliana TS1, TS2; Bacillus subtilis subsp. subtilis str. 168 thrC]; L-serine ammonia-lyase (EC 4.3.1.17) [Homo sapiens SDS, SDSL, SRR; Mus musculus Sds, Sdsl, Srr; Saccharomyces cerevisiae S288C CHA1, SDL1, YIL168W; Escherichia coli K-12 sdaA, sdaB, tdcB, tdcG; Arabidopsis thaliana SR; Bacillus subtilis subsp. subtilis str. 168 sdaAA, sdaAB]; threonine ammonia-lyase (EC 4.3.1.19) [Homo sapiens SDS, SDSL; Mus musculus Sds, Sdsl; Saccharomyces cerevisiae S288C CHA1, ILV1; Escherichia coli K-12 ilvA, tdcB; Arabidopsis thaliana OMR1; Bacillus subtilis subsp. subtilis str. 168 ilvA]; amino-acid racemase (EC 5.1.1.10) [Escherichia coli K-12 ygeA; Bacillus subtilis subsp. subtilis str. 168 racX]: L-threonine = 2-oxobutanoate + NH3
   note: multi-step reaction   possibly intermediate (see [CPD:C17234], R08637); natural substrates, multi-step reaction
   ids: KEGG R00996; MetaCyc THREDEHYD-RXN; SABIO-RK 1290; BRENDA BR22834
- ribose-5-phosphate isomerase (EC 5.3.1.6) [Homo sapiens RPIA; Mus musculus Rpia; Saccharomyces cerevisiae S288C RKI1; Escherichia coli K-12 rpiA, rpiB; Arabidopsis thaliana RPI1, RPI2, RPI3, RPI4]: D-Ribose 5-phosphate = D-ribulose 5-phosphate
   note: natural substrates
   ids: KEGG R01056; MetaCyc RIB5PISOM-RXN; BRENDA BR237
- mannose-6-phosphate isomerase (EC 5.3.1.8) [Homo sapiens MPI; Mus musculus Mpi; Saccharomyces cerevisiae S288C PMI40; Escherichia coli K-12 manA; Arabidopsis thaliana PMI1, PMI2; Bacillus subtilis subsp. subtilis str. 168 manA, gmuF, yvyI]; glucose-6-phosphate isomerase (EC 5.3.1.9) [Homo sapiens GPI; Mus musculus Gpi; Saccharomyces cerevisiae S288C PGI1; Escherichia coli K-12 pgi; Arabidopsis thaliana PGI1, PGIC; Bacillus subtilis subsp. subtilis str. 168 pgi]: D-Mannose 6-phosphate = D-fructose 6-phosphate
   note: natural substrates
   ids: KEGG R00772,R01819; MetaCyc MANNPISOM-RXN; SABIO-RK 1124; BRENDA BR239
- phosphoglucosamine mutase (EC 5.4.2.10) [Escherichia coli K-12 glmM; Bacillus subtilis subsp. subtilis str. 168 glmM]; phosphoglucomutase (alpha-D-glucose-1,6-bisphosphate-dependent) (EC 5.4.2.2) [Homo sapiens PGM1, PGM2; Mus musculus Pgm1, Pgm2; Saccharomyces cerevisiae S288C PGM1, PGM2; Escherichia coli K-12 pgm; Arabidopsis thaliana At1g23190, At1g70730, PGMP; Bacillus subtilis subsp. subtilis str. 168 pgcA]; phosphomannomutase (EC 5.4.2.8) [Homo sapiens PMM1, PMM2; Mus musculus Pmm1, Pmm2; Saccharomyces cerevisiae S288C SEC53; Escherichia coli K-12 manB; Arabidopsis thaliana PMM]: alpha-D-mannose 1-phosphate = D-mannose 6-phosphate
   note: intermediate (see [CPD:C03693]); natural substrates
   ids: KEGG R01818; MetaCyc PHOSMANMUT-RXN; SABIO-RK 69; BRENDA BR24,BS1189
- glucose-6-phosphate isomerase (EC 5.3.1.9) [Homo sapiens GPI; Mus musculus Gpi; Saccharomyces cerevisiae S288C PGI1; Escherichia coli K-12 pgi; Arabidopsis thaliana PGI1, PGIC; Bacillus subtilis subsp. subtilis str. 168 pgi]: alpha-D-glucose 6-phosphate = beta-D-fructofuranose 6-phosphate
   note: reversible; natural substrates
   ids: KEGG R02740; MetaCyc PGLUCISOM-RXN; BRENDA BR240
- isopentenyl-diphosphate DELTA-isomerase (EC 5.3.3.2) [Homo sapiens IDI1, IDI2; Mus musculus Idi1, Idi2; Saccharomyces cerevisiae S288C IDI1; Escherichia coli K-12 idi; Arabidopsis thaliana IPP1, IPP2; Bacillus subtilis subsp. subtilis str. 168 fni]: Isopentenyl diphosphate = dimethylallyl diphosphate
   note: natural substrates
   ids: KEGG R01123; MetaCyc IPPISOM-RXN; SABIO-RK 1382; BRENDA BR247
- 2-acetolactate mutase (EC 5.4.99.3); ketol-acid reductoisomerase (NADP+) (EC 1.1.1.86) [Saccharomyces cerevisiae S288C ILV5; Escherichia coli K-12 ilvC; Arabidopsis thaliana At3g58610; Bacillus subtilis subsp. subtilis str. 168 ilvC]: 2-acetolactate = 3-hydroxy-3-methyl-2-oxobutanoate
   note: natural substrates
   ids: KEGG R03052,R05071; MetaCyc 2-ACETOLACTATE-MUTASE-RXN; SABIO-RK 2898; BRENDA BR250
- oleoyl-[acyl-carrier-protein] hydrolase (EC 3.1.2.14) [Homo sapiens FASN, OLAH; Mus musculus Fasn, Olah; Saccharomyces cerevisiae S288C FAS1; Escherichia coli K-12 tesA; Arabidopsis thaliana FATA, FATA2]; dodecanoyl-[acyl-carrier-protein] hydrolase (EC 3.1.2.21): a dodecanoyl-[acyl-carrier protein] + H2O = an [acyl-carrier protein] + dodecanoate
   note: natural substrates
   ids: KEGG R04014; MetaCyc 3.1.2.21-RXN; SABIO-RK 3749; BRENDA BR2506,BS12699
- palmitoyl-CoA hydrolase (EC 3.1.2.2) [Homo sapiens ACOT11, ACOT13, ACOT1, ACOT2, ACOT4, ACOT8, ACOT9, BAAT, ACOT7, MBLAC2, PLA2G6, PPT1; Mus musculus Acot11, Acot13, Acot1, Acot2, Acot3, Acot5, Acot8, Acot9, Baat, Acot7, Mblac2, Pla2g6; Saccharomyces cerevisiae S288C TES1; Escherichia coli K-12 tesA; Arabidopsis thaliana ACH2]; acyl-CoA hydrolase (EC 3.1.2.20) [Saccharomyces cerevisiae S288C ATF1; Escherichia coli K-12 tesB, yigI; Arabidopsis thaliana CNTE1, ACH2]; 4-hydroxybenzoyl-CoA thioesterase (EC 3.1.2.23): 4-Hydroxybenzoyl-CoA + H2O = 4-hydroxybenzoate + CoA
   note: natural substrates
   ids: KEGG R01301; MetaCyc 3.1.2.23-RXN; SABIO-RK 1516; BRENDA BR2508
- chorismate mutase (EC 5.4.99.5) [Saccharomyces cerevisiae S288C ARO7; Escherichia coli K-12 pheA, tyrA; Arabidopsis thaliana CM1, CM2, CM3; Bacillus subtilis subsp. subtilis str. 168 aroA, aroH]: Chorismate = prephenate
   note: natural substrates
   ids: KEGG R01715; MetaCyc CHORISMATEMUT-RXN; SABIO-RK 1827; BRENDA BR252
- squalene-hopene cyclase (EC 5.4.99.17); Lanosterol synthase (EC 5.4.99.7) [Homo sapiens LSS; Mus musculus Lss; Saccharomyces cerevisiae S288C ERG7; Arabidopsis thaliana LAS1]: (3S)-2,3-epoxy-2,3-dihydrosqualene = lanosterol
   note: natural substrates
   ids: KEGG R03199; MetaCyc LANOSTEROL-SYNTHASE-RXN; SABIO-RK 3027; BRENDA BR254
- cycloartenol synthase (EC 5.4.99.8) [Arabidopsis thaliana CAS1]: (3S)-2,3-epoxy-2,3-dihydrosqualene = cycloartenol
   note: natural substrates
   ids: KEGG R03200; MetaCyc CYCLOARTENOL-SYNTHASE-RXN; BRENDA BR255
- fructose-bisphosphatase (EC 3.1.3.11) [Homo sapiens FBP1, FBP2; Mus musculus Fbp1, Fbp2; Saccharomyces cerevisiae S288C FBP1; Escherichia coli K-12 fbp, yggF, glpX; Arabidopsis thaliana CFBP1, CYFBP; Bacillus subtilis subsp. subtilis str. 168 fbp, glpX]; acid phosphatase (EC 3.1.3.2) [Homo sapiens ACP7, ACP5, ACP1, ACP2, ACP3; Mus musculus Acp7, Acp5, Acp1, Acp2, Acp3; Saccharomyces cerevisiae S288C PHO3, PHO5, PHO11, PHO12, DIA3, LTP1; Escherichia coli K-12 aphA; Arabidopsis thaliana PAP10, PAP11, PAP12, PAP13, PAP15, PAP17, PAP18, PAP19, PAP20, PAP21, PAP22, PAP23]; sugar-phosphatase (EC 3.1.3.23) [Escherichia coli K-12 hxpA, hxpB, ybiV, yidA, yigL; Bacillus subtilis subsp. subtilis str. 168 araL]; inositol-phosphate phosphatase (EC 3.1.3.25) [Homo sapiens IMPA1, IMPA2; Mus musculus Impa1, Impa2; Saccharomyces cerevisiae S288C INM1, INM2; Escherichia coli K-12 suhB; Arabidopsis thaliana HISN7, IMPL1, VTC4; Bacillus subtilis subsp. subtilis str. 168 suhB]; 4-phytase (EC 3.1.3.26); inositol-1,4-bisphosphate 1-phosphatase (EC 3.1.3.57) [Homo sapiens BPNT1, INPP1; Mus musculus Bpnt1, Inpp1; Arabidopsis thaliana SAL1, SAL2, SAL3, SAL4]; L-galactose 1-phosphate phosphatase (EC 3.1.3.93) [Arabidopsis thaliana HISN7, VTC4]: myo-inositol phosphate + H2O = myo-inositol + phosphate
   note: Acts on five of the six isomers of myo-inositol phosphate, all except myo-inositol 2-phosphate, but does not act on myo-inositol bearing more than one phosphate group. It also acts on adenosine 2'-phosphate (but not the 3'- or 5'- phosphates), sn-glycerol 3-phosphate and glycerol 2-phosphate. Two isoforms are known |CITS: [9322233]|.; natural substrates
   ids: KEGG R01185,R01187,R07343; MetaCyc MYO-INOSITOL-1OR-4-MONOPHOSPHATASE-RXN,RXN0-5408; SABIO-RK 1422,1424,9216; BRENDA BR26031
- dTDP-4-dehydro-6-deoxyglucose reductase (EC 1.1.1.266); dTDP-4-dehydro-6-deoxyglucose reductase [NAD(P)H] (EC 1.1.1.B28): dTDP-alpha-D-fucopyranose + NADP+ = dTDP-4-dehydro-6-deoxy-alpha-D-glucose + NADPH + H+
   note: natural substrates
   ids: KEGG R05687; MetaCyc 1.1.1.266-RXN,RXN-14532; BRENDA BR26046
- homoserine dehydrogenase (EC 1.1.1.3) [Saccharomyces cerevisiae S288C HOM6; Escherichia coli K-12 thrA, metL; Arabidopsis thaliana AKHSDH1, AKHSDH2; Bacillus subtilis subsp. subtilis str. 168 hom]: L-homoserine + NADP+ = L-aspartate 4-semialdehyde + NADPH + H+
   note: NAD+ (see R01773); natural substrates
   ids: KEGG R01775; MetaCyc HOMOSERDEHYDROG-RXN; SABIO-RK 1868; BRENDA BR26051
- homoserine dehydrogenase (EC 1.1.1.3) [Saccharomyces cerevisiae S288C HOM6; Escherichia coli K-12 thrA, metL; Arabidopsis thaliana AKHSDH1, AKHSDH2; Bacillus subtilis subsp. subtilis str. 168 hom]: L-homoserine + NAD+ = L-aspartate 4-semialdehyde + NADH + H+
   note: NADP+ (see R01775); natural substrates
   ids: KEGG R01773; MetaCyc HOMOSERDEHYDROG-RXN_WOP; BRENDA BR26051_WOP
- alcohol dehydrogenase (EC 1.1.1.1) [Homo sapiens ADH1A, ADH1B, ADH1C, ADH6, ADH7, ADH5; Mus musculus Adh1, Adh7, Adh5; Saccharomyces cerevisiae S288C ADH1, ADH2, ADH3, ADH4, ADH5, SFA1; Escherichia coli K-12 yiaY, adhE, adhP, eutG, frmA; Arabidopsis thaliana ADH1, At1g22430, At1g22440, At1g32780, At1g64710, At4g22110, At5g24760, At5g42250, ADH2]; (R,R)-butanediol dehydrogenase (EC 1.1.1.4) [Homo sapiens SORD; Saccharomyces cerevisiae S288C BDH1; Bacillus subtilis subsp. subtilis str. 168 bdhA]; glycerol dehydrogenase (EC 1.1.1.6) [Escherichia coli K-12 gldA]; alcohol dehydrogenase [NAD(P)+] (EC 1.1.1.71) [Homo sapiens CBR1; Mus musculus Cbr1]; hydroxypyruvate reductase (EC 1.1.1.81) [Homo sapiens GRHPR; Mus musculus Grhpr; Saccharomyces cerevisiae S288C GOR1; Escherichia coli K-12 ghrA, ghrB; Arabidopsis thaliana HPR2, HPR3]; meso-2,3-butandiol dehydrogenase (EC 1.1.1.B20): (R,R)-butane-2,3-diol + NAD+ = (R)-acetoin + NADH + H+
   note: natural substrates
   ids: KEGG R02946; MetaCyc RR-BUTANEDIOL-DEHYDROGENASE-RXN; SABIO-RK 15100,2802; BRENDA BR26052,BS165092,BS421731
- phosphoribosyl-AMP cyclohydrolase (EC 3.5.4.19) [Saccharomyces cerevisiae S288C HIS4; Escherichia coli K-12 hisI; Arabidopsis thaliana HISN2; Bacillus subtilis subsp. subtilis str. 168 hisI]: 1-(5-phospho-beta-D-ribosyl)-AMP + H2O = 1-(5-phospho-beta-D-ribosyl)-5-[(5-phospho-beta-D-ribosylamino)methylideneamino]imidazole-4-carboxamide
   note: natural substrates
   ids: KEGG R04037; MetaCyc HISTCYCLOHYD-RXN; BRENDA BR26113
- GTP cyclohydrolase II (EC 3.5.4.25) [Saccharomyces cerevisiae S288C RIB1; Escherichia coli K-12 ribA; Arabidopsis thaliana RIBA1, RIBA3; Bacillus subtilis subsp. subtilis str. 168 ribBA]: GTP + 4 H2O = formate + 2,5-diamino-6-hydroxy-4-(5-phospho-D-ribosylamino)pyrimidine + 2 phosphate
   note: multi-step reaction; natural substrates, multi-step reaction
   ids: KEGG R00425; MetaCyc GTP-CYCLOHYDRO-II-RXN; BRENDA BR26117
- diaminohydroxyphosphoribosylaminopyrimidine deaminase (EC 3.5.4.26) [Saccharomyces cerevisiae S288C RIB2; Escherichia coli K-12 ribD; Arabidopsis thaliana PYRD; Bacillus subtilis subsp. subtilis str. 168 ribD]: 2,5-diamino-6-hydroxy-4-(5-phospho-D-ribosylamino)pyrimidine + H2O = 5-amino-6-(5-phospho-D-ribosylamino)uracil + NH3
   note: natural substrates
   ids: KEGG R03459; MetaCyc RIBOFLAVINSYNDEAM-RXN; SABIO-RK 3253; BRENDA BR26118
- deacetylisoipecoside synthase (EC 4.3.3.3): deacetylisoipecoside + H2O = dopamine + secologanin
   note: natural substrates
   ids: KEGG R05750; MetaCyc 4.3.3.3-RXN; BRENDA BR26150
- 2-C-methyl-D-erythritol 2,4-cyclodiphosphate synthase (EC 4.6.1.12) [Escherichia coli K-12 ispF; Arabidopsis thaliana ISPF; Bacillus subtilis subsp. subtilis str. 168 ispF]: 2-phospho-4-(cytidine 5'-diphospho)-2-C-methyl-D-erythritol = 2-C-methyl-D-erythritol 2,4-cyclodiphosphate + CMP
   note: natural substrates
   ids: KEGG R05637; MetaCyc RXN0-302; SABIO-RK 5235; BRENDA BR26153
- inositol-3-phosphate synthase (EC 5.5.1.4) [Homo sapiens ISYNA1; Mus musculus Isyna1; Saccharomyces cerevisiae S288C INO1; Arabidopsis thaliana IPS1, IPS2, IPS3]: D-glucose 6-phosphate = 1D-myo-inositol 3-phosphate
   note: natural substrates
   ids: KEGG R07324; MetaCyc MYO-INOSITOL-1-PHOSPHATE-SYNTHASE-RXN; SABIO-RK 1181; BRENDA BR262
- (+)-bornyl diphosphate synthase (EC 5.5.1.8): geranyl diphosphate = (+)-bornyl diphosphate
   note: natural substrates
   ids: KEGG R02007; MetaCyc GERANYL-DIPHOSPHATE-CYCLASE-RXN; SABIO-RK 2044; BRENDA BR266
- Cycloeucalenol cycloisomerase (EC 5.5.1.9) [Arabidopsis thaliana CPI1]: Cycloeucalenol = obtusifoliol
   note: natural substrates
   ids: KEGG R03775; MetaCyc CYCLOEUCALENOL-CYCLOISOMERASE-RXN; BRENDA BR267
- aspartate 1-decarboxylase (EC 4.1.1.11) [Homo sapiens CSAD, GADL1; Mus musculus Csad, Gadl1; Escherichia coli K-12 panD; Bacillus subtilis subsp. subtilis str. 168 panD]; glutamate decarboxylase (EC 4.1.1.15) [Homo sapiens GAD1, GAD2; Mus musculus Gad1, Gad2; Saccharomyces cerevisiae S288C GAD1; Escherichia coli K-12 gadA, gadB; Arabidopsis thaliana GAD1, GAD2, GAD3, GAD4, GAD5]; tyrosine decarboxylase (EC 4.1.1.25) [Arabidopsis thaliana TYRDC]; sulfinoalanine decarboxylase (EC 4.1.1.29) [Homo sapiens CSAD, GADL1; Mus musculus Csad, Gadl1]: L-aspartate = beta-alanine + CO2
   note: natural substrates
   ids: KEGG R00489; MetaCyc ASPDECARBOX-RXN; SABIO-RK 921; BRENDA BR272
- ornithine decarboxylase (EC 4.1.1.17) [Homo sapiens ODC1; Mus musculus Odc1; Saccharomyces cerevisiae S288C SPE1; Escherichia coli K-12 speC, speF]; lysine decarboxylase (EC 4.1.1.18) [Escherichia coli K-12 ldcC, cadA]; arginine decarboxylase (EC 4.1.1.19) [Escherichia coli K-12 adiA, speA; Arabidopsis thaliana ADC1, ADC2; Bacillus subtilis subsp. subtilis str. 168 speA]; diaminobutyrate decarboxylase (EC 4.1.1.86); lysine/ornithine carboxy-lyase (EC 4.1.1.B12): L-ornithine = putrescine + CO2
   note: natural substrates
   ids: KEGG R00670; MetaCyc ORNDECARBOX-RXN; SABIO-RK 1050; BRENDA BR277
- ornithine decarboxylase (EC 4.1.1.17) [Homo sapiens ODC1; Mus musculus Odc1; Saccharomyces cerevisiae S288C SPE1; Escherichia coli K-12 speC, speF]; arginine decarboxylase (EC 4.1.1.19) [Escherichia coli K-12 adiA, speA; Arabidopsis thaliana ADC1, ADC2; Bacillus subtilis subsp. subtilis str. 168 speA]: L-arginine = agmatine + CO2
   note: natural substrates
   ids: KEGG R00566; MetaCyc ARGDECARBOX-RXN; SABIO-RK 594; BRENDA BR279
- diaminopimelate decarboxylase (EC 4.1.1.20) [Escherichia coli K-12 lysA; Arabidopsis thaliana LYSA1, LYSA2; Bacillus subtilis subsp. subtilis str. 168 lysA]: meso-2,6-Diaminoheptanedioate = L-lysine + CO2
   note: natural substrates
   ids: KEGG R00451; MetaCyc DIAMINOPIMDECARB-RXN; SABIO-RK 890; BRENDA BR281,BS390203,BS416933
- phosphoribosylaminoimidazole carboxylase (EC 4.1.1.21) [Homo sapiens PAICS; Mus musculus Paics; Saccharomyces cerevisiae S288C ADE2]; 5-(carboxyamino)imidazole ribonucleotide mutase (EC 5.4.99.18) [Escherichia coli K-12 purE; Bacillus subtilis subsp. subtilis str. 168 purE]: 5-amino-1-(5-phospho-D-ribosyl)imidazole-4-carboxylate = 5-amino-1-(5-phospho-D-ribosyl)imidazole + CO2
   note: natural substrates
   ids: KEGG R04209; MetaCyc AIRCARBOXY-RXN; SABIO-RK 119; BRENDA BR282
- histidine decarboxylase (EC 4.1.1.22) [Homo sapiens HDC; Mus musculus Hdc]; phenylalanine decarboxylase (EC 4.1.1.53): L-histidine = histamine + CO2
   note: natural substrates
   ids: KEGG R01167; MetaCyc HISTIDINE-DECARBOXYLASE-RXN; SABIO-RK 1405; BRENDA BR283
- tyrosine decarboxylase (EC 4.1.1.25) [Arabidopsis thaliana TYRDC]; aromatic-L-amino-acid decarboxylase (EC 4.1.1.28) [Homo sapiens DDC; Mus musculus Ddc]: L-tyrosine = tyramine + CO2
   note: natural substrates
   ids: KEGG R00736; MetaCyc TYROSINE-DECARBOXYLASE-RXN; SABIO-RK 1099; BRENDA BR286
- histidine decarboxylase (EC 4.1.1.22) [Homo sapiens HDC; Mus musculus Hdc]; tyrosine decarboxylase (EC 4.1.1.25) [Arabidopsis thaliana TYRDC]; aromatic-L-amino-acid decarboxylase (EC 4.1.1.28) [Homo sapiens DDC; Mus musculus Ddc]; phenylalanine decarboxylase (EC 4.1.1.53): L-dopa = dopamine + CO2
   note: natural substrates
   ids: KEGG R02080; MetaCyc RXN66-221; SABIO-RK 2090; BRENDA BR287
- phosphoenolpyruvate carboxykinase (GTP) (EC 4.1.1.32) [Homo sapiens PCK1, PCK2; Mus musculus Pck1, Pck2]; phosphoenolpyruvate carboxykinase (ATP) (EC 4.1.1.49) [Saccharomyces cerevisiae S288C PCK1; Escherichia coli K-12 pckA; Arabidopsis thaliana PCK1, PCK2; Bacillus subtilis subsp. subtilis str. 168 pckA]: GTP + oxaloacetate = GDP + phosphoenolpyruvate + CO2
   note: natural substrates
   ids: KEGG R00431; MetaCyc 4.1.1.32-RXN; SABIO-RK 106; BRENDA BR291
- vanillin synthase (EC 4.1.2.41); feruloyl-CoA hydratase/lyase (EC 4.1.2.61): 3-hydroxy-3-(4-hydroxy-3-methoxyphenyl)propanoyl-CoA = vanillin + acetyl-CoA
   note: the second step of two-step reaction (see R12566, R05772+R05773); natural substrates
   ids: KEGG R05773; MetaCyc 4.1.2.41-RXN; BRENDA BR29122
- alcohol dehydrogenase (EC 1.1.1.1) [Homo sapiens ADH1A, ADH1B, ADH1C, ADH6, ADH7, ADH5; Mus musculus Adh1, Adh7, Adh5; Saccharomyces cerevisiae S288C ADH1, ADH2, ADH3, ADH4, ADH5, SFA1; Escherichia coli K-12 yiaY, adhE, adhP, eutG, frmA; Arabidopsis thaliana ADH1, At1g22430, At1g22440, At1g32780, At1g64710, At4g22110, At5g24760, At5g42250, ADH2]; L-threonine 3-dehydrogenase (EC 1.1.1.103) [Mus musculus Tdh; Escherichia coli K-12 yiaY, tdh; Bacillus subtilis subsp. subtilis str. 168 tdh]; D-arabinitol 4-dehydrogenase (EC 1.1.1.11); L-iditol 2-dehydrogenase (EC 1.1.1.14) [Homo sapiens SORD; Mus musculus Sord; Bacillus subtilis subsp. subtilis str. 168 gutB]; mannitol-1-phosphate 5-dehydrogenase (EC 1.1.1.17) [Escherichia coli K-12 mtlD; Bacillus subtilis subsp. subtilis str. 168 mtlD]; carbonyl reductase (NADPH) (EC 1.1.1.184) [Homo sapiens CBR1, CBR3, DHRS4; Mus musculus Cbr1, Cbr2, Cbr3, Dhrs4]; long-chain-alcohol dehydrogenase (EC 1.1.1.192); alcohol dehydrogenase (NADP+) (EC 1.1.1.2) [Homo sapiens AKR1A1, AKR7A3; Mus musculus Akr1a1; Saccharomyces cerevisiae S288C ADH6, ADH7, YPR1; Escherichia coli K-12 ahr, dkgA, dkgB, gpr, yahK, yeaE, yqhD]; 1,3-propanediol dehydrogenase (EC 1.1.1.202); aldose reductase (EC 1.1.1.21) [Homo sapiens AKR1B1; Mus musculus Akr1b7, Akr1b8, Akr1b1; Saccharomyces cerevisiae S288C GRE3]; methanol dehydrogenase (EC 1.1.1.244); cyclohexanol dehydrogenase (EC 1.1.1.245); 3-methylbutanal reductase (EC 1.1.1.265) [Saccharomyces cerevisiae S288C GRE2]; S-(hydroxymethyl)glutathione dehydrogenase (EC 1.1.1.284) [Homo sapiens ADH5; Mus musculus Adh5; Saccharomyces cerevisiae S288C SFA1; Escherichia coli K-12 frmA; Arabidopsis thaliana ADH2]; S-(hydroxymethyl)mycothiol dehydrogenase (EC 1.1.1.306); (R,R)-butanediol dehydrogenase (EC 1.1.1.4) [Homo sapiens SORD; Saccharomyces cerevisiae S288C BDH1; Bacillus subtilis subsp. subtilis str. 168 bdhA]; D-xylose reductase (NADPH) (EC 1.1.1.431) [Saccharomyces cerevisiae S288C GRE3]; glycerol dehydrogenase (EC 1.1.1.6) [Escherichia coli K-12 gldA]; alcohol dehydrogenase [NAD(P)+] (EC 1.1.1.71) [Homo sapiens CBR1; Mus musculus Cbr1]; octanol dehydrogenase (EC 1.1.1.73); lactaldehyde reductase (EC 1.1.1.77) [Escherichia coli K-12 fucO]; methylglyoxal reductase (NADH) (EC 1.1.1.78) [Saccharomyces cerevisiae S288C ADH1]; isopropanol dehydrogenase (NADP+) (EC 1.1.1.80); (R)-specific secondary alcohol dehydrogenase (NADH) (EC 1.1.1.B4): a primary alcohol + NAD+ = an aldehyde + NADH + H+
   note: general reaction   NADP+ (ec 1.1.1.71, see R00625); NADP+ (ec 1.1.1.71, see R00746); natural substrates
   ids: KEGG R00623,R00754,R07326; MetaCyc ALCOHOL-DEHYDROG-GENERIC-RXN,ALCOHOL-DEHYDROG-RXN,ALCOHOL-DEHYDROGENASE-NADP+-RXN_WOP; SABIO-RK 597; BRENDA BR29164,BS139564,BS405084
- glucose 1-dehydrogenase (NADP+) (EC 1.1.1.119) [Homo sapiens DHDH; Mus musculus Dhdh]; D-xylose 1-dehydrogenase (NADP+, D-xylono-1,5-lactone-forming) (EC 1.1.1.179) [Homo sapiens DHDH; Mus musculus Dhdh]; aldose 1-dehydrogenase [NAD(P)+] (EC 1.1.1.359); glucose/galactose 1-dehydrogenase (EC 1.1.1.360); D-xylose 1-dehydrogenase (NADP+, D-xylono-1,4-lactone-forming) (EC 1.1.1.424); glucose 1-dehydrogenase [NAD(P)+] (EC 1.1.1.47) [Homo sapiens H6PD; Mus musculus H6pd; Escherichia coli K-12 ygfF; Bacillus subtilis subsp. subtilis str. 168 ycdF, gdh]; trans-1,2-dihydrobenzene-1,2-diol dehydrogenase (EC 1.3.1.20) [Homo sapiens AKR1C1, AKR1C2, DHDH; Mus musculus Dhdh]: D-glucose + NADP+ = D-glucono-1,5-lactone + NADPH + H+
   note: NAD+ (see R01520); natural substrates
   ids: KEGG R01521,R07147; MetaCyc GLUCOSE-1-DEHYDROGENASE-NADP+-RXN,GLUCOSE-1-DEHYDROGENASE-RXN; SABIO-RK 1690,7782; BRENDA BR29184,BS355808
- diphosphomevalonate decarboxylase (EC 4.1.1.33) [Homo sapiens MVD; Mus musculus Mvd; Saccharomyces cerevisiae S288C MVD1; Arabidopsis thaliana MVD1, MVD2]: ATP + (R)-5-diphosphomevalonate = ADP + phosphate + isopentenyl diphosphate + CO2
   note: possibly intermediate ((R)-5-diphospho-3-phosphomevalonate); natural substrates
   ids: KEGG R01121; MetaCyc DIPHOSPHOMEVALONTE-DECARBOXYLASE-RXN; SABIO-RK 1380; BRENDA BR292
- dTDP-4-dehydrorhamnose reductase (EC 1.1.1.133) [Escherichia coli K-12 rfbD; Arabidopsis thaliana NRS/ER]: dTDP-beta-L-rhamnose + NADP+ = dTDP-4-dehydro-beta-L-rhamnose + NADPH + H+
   note: natural substrates
   ids: KEGG R02777; MetaCyc DTDPDEHYRHAMREDUCT-RXN; SABIO-RK 2654; BRENDA BR29200,BS187147
- 2-dehydropantoate 2-reductase (EC 1.1.1.169) [Saccharomyces cerevisiae S288C PAN5; Escherichia coli K-12 panE; Arabidopsis thaliana KPR; Bacillus subtilis subsp. subtilis str. 168 panE]; ketol-acid reductoisomerase (NADP+) (EC 1.1.1.86) [Saccharomyces cerevisiae S288C ILV5; Escherichia coli K-12 ilvC; Arabidopsis thaliana At3g58610; Bacillus subtilis subsp. subtilis str. 168 ilvC]: (R)-pantoate + NADP+ = 2-dehydropantoate + NADPH + H+
   note: natural substrates
   ids: KEGG R02472; MetaCyc 2-DEHYDROPANTOATE-REDUCT-RXN; SABIO-RK 2405; BRENDA BR29231,BS187414,BS434963
- 3-hydroxy-2-methylbutyryl-CoA dehydrogenase (EC 1.1.1.178) [Homo sapiens HSD17B10; Mus musculus Hsd17b10]; 3-hydroxyacyl-CoA dehydrogenase (EC 1.1.1.35) [Homo sapiens EHHADH, HSD17B10, HADH; Mus musculus Ehhadh, Hsd17b10, Hadh; Escherichia coli K-12 fadB, fadJ; Arabidopsis thaliana AIM1, MFP2; Bacillus subtilis subsp. subtilis str. 168 fadN]: (2S,3S)-3-hydroxy-2-methylbutanoyl-CoA + NAD+ = 2-methylacetoacetyl-CoA + NADH + H+
   note: natural substrates
   ids: KEGG R04203; MetaCyc 1.1.1.178-RXN; SABIO-RK 3919; BRENDA BR29237,BS187429
- alcohol dehydrogenase (EC 1.1.1.1) [Homo sapiens ADH1A, ADH1B, ADH1C, ADH6, ADH7, ADH5; Mus musculus Adh1, Adh7, Adh5; Saccharomyces cerevisiae S288C ADH1, ADH2, ADH3, ADH4, ADH5, SFA1; Escherichia coli K-12 yiaY, adhE, adhP, eutG, frmA; Arabidopsis thaliana ADH1, At1g22430, At1g22440, At1g32780, At1g64710, At4g22110, At5g24760, At5g42250, ADH2]; geraniol dehydrogenase (NADP+) (EC 1.1.1.183); cinnamyl-alcohol dehydrogenase (EC 1.1.1.195) [Arabidopsis thaliana CAD1, CAD2, CAD3, CAD4, CAD5, CAD6, CAD7, CAD8, CAD9]; farnesol dehydrogenase (NADP+) (EC 1.1.1.216) [Homo sapiens AKR1B15]; 8-hydroxygeraniol dehydrogenase (EC 1.1.1.324); aryl-alcohol dehydrogenase (EC 1.1.1.90) [Homo sapiens ADH1B, ADH1C]: geraniol + NADP+ = geranial + NADPH + H+
   note: NADP+ (ec 1.1.1.347, see R10308); natural substrates
   ids: KEGG R03581; MetaCyc GERANIOL-DEHYDROGENASE-RXN; SABIO-RK 3364; BRENDA BR29240
- 5-amino-6-(5-phosphoribosylamino)uracil reductase (EC 1.1.1.193) [Escherichia coli K-12 ribD; Arabidopsis thaliana PYRR; Bacillus subtilis subsp. subtilis str. 168 ribD]: 5-amino-6-(5-phospho-D-ribitylamino)uracil + NADP+ = 5-amino-6-(5-phospho-D-ribosylamino)uracil + NADPH + H+
   note: natural substrates
   ids: KEGG R03458; MetaCyc RIBOFLAVINSYNREDUC-RXN; SABIO-RK 3252; BRENDA BR29246
- (+)-borneol dehydrogenase (EC 1.1.1.198): (+)-borneol + NAD+ = (+)-camphor + NADH + H+
   note: natural substrates
   ids: KEGG R02944; MetaCyc +-BORNEOL-DEHYDROGENASE-RXN; BRENDA BR29247
- alcohol dehydrogenase (EC 1.1.1.1) [Homo sapiens ADH1A, ADH1B, ADH1C, ADH6, ADH7, ADH5; Mus musculus Adh1, Adh7, Adh5; Saccharomyces cerevisiae S288C ADH1, ADH2, ADH3, ADH4, ADH5, SFA1; Escherichia coli K-12 yiaY, adhE, adhP, eutG, frmA; Arabidopsis thaliana ADH1, At1g22430, At1g22440, At1g32780, At1g64710, At4g22110, At5g24760, At5g42250, ADH2]; carbonyl reductase (NADPH) (EC 1.1.1.184) [Homo sapiens CBR1, CBR3, DHRS4; Mus musculus Cbr1, Cbr2, Cbr3, Dhrs4]; indole-3-acetaldehyde reductase (NADPH) (EC 1.1.1.191); cinnamyl-alcohol dehydrogenase (EC 1.1.1.195) [Arabidopsis thaliana CAD1, CAD2, CAD3, CAD4, CAD5, CAD6, CAD7, CAD8, CAD9]; alcohol dehydrogenase (NADP+) (EC 1.1.1.2) [Homo sapiens AKR1A1, AKR7A3; Mus musculus Akr1a1; Saccharomyces cerevisiae S288C ADH6, ADH7, YPR1; Escherichia coli K-12 ahr, dkgA, dkgB, gpr, yahK, yeaE, yqhD]; aldose reductase (EC 1.1.1.21) [Homo sapiens AKR1B1; Mus musculus Akr1b7, Akr1b8, Akr1b1; Saccharomyces cerevisiae S288C GRE3]; gluconate 2-dehydrogenase (EC 1.1.1.215) [Escherichia coli K-12 ghrB; Bacillus subtilis subsp. subtilis str. 168 yvcT]; 1,5-anhydro-D-fructose reductase (EC 1.1.1.263) [Homo sapiens AKR1E2; Mus musculus Akr1e2]; 3-methylbutanal reductase (EC 1.1.1.265) [Saccharomyces cerevisiae S288C GRE2]; methylglyoxal reductase (NADPH) (EC 1.1.1.283) [Saccharomyces cerevisiae S288C GRE2; Bacillus subtilis subsp. subtilis str. 168 yvgN]; (R,R)-butanediol dehydrogenase (EC 1.1.1.4) [Homo sapiens SORD; Saccharomyces cerevisiae S288C BDH1; Bacillus subtilis subsp. subtilis str. 168 bdhA]; 4-hydroxybutyrate dehydrogenase (EC 1.1.1.61) [Escherichia coli K-12 yihU]; alcohol dehydrogenase [NAD(P)+] (EC 1.1.1.71) [Homo sapiens CBR1; Mus musculus Cbr1]; glycerol dehydrogenase (NADP+) (EC 1.1.1.72); glyoxylate reductase (NADP+) (EC 1.1.1.79) [Homo sapiens GRHPR; Mus musculus Grhpr; Saccharomyces cerevisiae S288C GOR1; Escherichia coli K-12 ghrA, ghrB; Arabidopsis thaliana GLYR1, GLYR2, HPR2, HPR3]; isopropanol dehydrogenase (NADP+) (EC 1.1.1.80); aryl-alcohol dehydrogenase (NADP+) (EC 1.1.1.91); 3-hydroxybenzyl-alcohol dehydrogenase (EC 1.1.1.97): a primary alcohol + NADP+ = an aldehyde + NADPH + H+
   note: general reaction   NAD+ (ec 1.1.1.71, see R00623); NAD+ (ec 1.1.1.71, see R00754); natural substrates
   ids: KEGG R00625,R00746,R07328; MetaCyc ALCOHOL-DEHYDROGENASE-NADP+-RXN,ALCOHOL-DEHYDROGENASE-NADPORNOP+-RXN,RXN-12484; SABIO-RK 49; BRENDA BR29248,BS139551
- morphine 6-dehydrogenase (EC 1.1.1.218); codeinone reductase (NADPH) (EC 1.1.1.247): morphine + NADP+ = morphinone + NADPH + H+
   note: NAD+ (see R03591); natural substrates
   ids: KEGG R03592; MetaCyc MORPHINE-6-DEHYDROGENASE-RXN; SABIO-RK 3375; BRENDA BR29259
- morphine 6-dehydrogenase (EC 1.1.1.218); 3alpha(17beta)-hydroxysteroid dehydrogenase (NAD+) (EC 1.1.1.239) [Homo sapiens AKR1C3, HSD17B2, HSD17B8, HSD17B6, HSD17B10; Mus musculus Hsd17b2, Hsd17b8, Hsd17b6, Hsd17b10]: morphine + NAD+ = morphinone + NADH + H+
   note: NADP+ (see R03592); natural substrates
   ids: KEGG R03591; MetaCyc MORPHINE-6-DEHYDROGENASE-RXN_WOP; SABIO-RK 3374; BRENDA BR29259_WOP
- aromatic 2-oxoacid reductase (EC 1.1.1.110); hydroxyphenylpyruvate reductase (EC 1.1.1.237) [Escherichia coli K-12 hcxB]; hydroxypyruvate reductase (EC 1.1.1.81) [Homo sapiens GRHPR; Mus musculus Grhpr; Saccharomyces cerevisiae S288C GOR1; Escherichia coli K-12 ghrA, ghrB; Arabidopsis thaliana HPR2, HPR3]: (R)-3-(4-hydroxyphenyl)lactate + NADP+ = 3-(4-hydroxyphenyl)pyruvate + NADPH + H+
   note: NAD+ (see R03337); natural substrates
   ids: KEGG R03339; MetaCyc 1.1.1.222-RXN; BRENDA BR29263,BS370805